References for The Biotin[6]Uril Hexaacid Anion Carrier (BUH-AC) Family (TC 1.D.224)
============================================================

Seiferth, D., S.J. Tucker, and P.C. Biggin. (2023). Limitations of non-polarizable force fields in describing anion binding poses in non-polar synthetic hosts. Phys Chem Chem Phys 25: 17596-17608.